Isocitrate transporter in Arabidopsis thaliana
Subsystem of OptFlux repository model AraGEM, a genome-scale metabolic model of Arabidopsis thaliana. It holds 1 reaction.

1. TCX16
   Isocitrate_c [cytosol] ⇌ Isocitrate_x [peroxisome]